Possible Homo sapiens genes, matched automatically to the figure's text: PTH, TNF, SOST, LRP6, LRP5, LRP4, CTNNB1

Caption: The expression of Sost/sclerostin is tightly regulated by complex mechanisms involving crosstalk between systemic hormones, cytokines and mechanical stimuli (black lines). The chaperone LRP4 presents sclerostin to the Wnt co-receptors LRP5/6, thus facilitating sclerostin inhibition of Wnt/βcatenin signaling. The consequent inhibition of the Wnt/βcatenin pathway leads to decreased bone formation due to impaired osteoblastogenesis and decreased osteoblast survival (green line). Novel findings suggest that activation of osteocytic Wnt/βcatenin signaling itself increases the expression of Sost/sclerostin, which in turn acts in a negative feedback limiting bone formation driven by the pathway. Sclerostin not only regulates bone formation, but also bone resorption (blue lines). Inhibition of Wnt/βcatenin signaling in osteoblasts and osteocytes decreases the expression of Opg, and direct actions of sclerostin on osteocytes increase the expression of RANKL. In addition, inhibition of Wnt/βcatenin signaling in osteoclast precursors directly favors their differentiation. Thus, by antagonizing Wnt/βcatenin signaling, sclerostin has the potential to stimulate osteoclast differentiation and enhance bone resorption. Further, sclerostin increases in osteocytes the expression and activity of enzymes that remodel perilacunar matrix leading to osteolytic osteolysis.
Paper: Role and mechanism of action of Sclerostin in bone. Jesus Delgado-Calle, et al. Bone. ;96:29-37. PMC5328835, Figure 1
Pathway figure: Role and mechanism of action of Sclerostin in bone
